# USP47
Organism: Homo sapiens
Identifier: Q96K76
Protein name: Ubiquitin carboxyl-terminal hydrolase 47

Regulation collected from pathway and interaction resources:
- hsa-miR-101-3p targets the mRNA of USP47 [miRTarBase; PMID 35205710]
- hsa-miR-204-5p targets the mRNA of USP47 [miRTarBase; PMID 25429829]
- Binding partners, no direction known: MED29 [HPRD, SPIKE; PMID 14576168]

Intercellular roles and location: intracellular